PKD1 (Homo sapiens): relations recorded in Comparative Toxicogenomics Database
Pathway Commons computed the links between genes from records about chemicals. Many just mean that two genes share a chemical or a treatment in the cited papers.

PKD1 changes the state of ALG2 [PMID 15001556, 18997320]; ALOX5 [PMID 7577949, 15001556]; ALPP [PMID 15001556, 16815919]; ANXA5 [PMID 11578147, 15001556, 16076491]; AOC1 [PMID 12072962, 15001556]; BID [PMID 15001556, 19284563]; CALM1 [PMID 15001556, 15381065, 15628869]; CAPN1 [PMID 15001556, 31398423]; CASR [PMID 15001556]; CDK5R1 [PMID 15001556, 18242949]; CP [PMID 15001556, 17242517]; F8 [PMID 11513607, 15001556]; GABBR1 [PMID 15001556, 15627515]; GABBR2 [PMID 15001556, 15627515]; GAST [PMID 9277405, 15001556]; IL1B [PMID 15001556, 21320518]; IL2 [PMID 15001556, 21320518]; ITGB1BP2 [PMID 15001556, 23184943]; ITIH1 [PMID 15001556, 16768462]; ITIH2 [PMID 15001556, 16768462]; MARCO [PMID 15001556, 18836211]; MGP [PMID 15001556, 18369157]; MMP2 [PMID 15001556, 22314268]; MMP9 [PMID 15001556, 22314268]; OCLN [PMID 11054866, 15001556].
PKD1 changes the state of PCDH19 [PMID 15001556, 18469813]; PRL [PMID 6197504, 15001556]; PRLR [PMID 6197504, 15001556]; PTK2 [PMID 10640419, 11054866, 15001556, 29803841]; RYR1 [PMID 15001556, 15381065, 15628869]; S100A13 [PMID 15001556, 16766622]; S100A2 [PMID 15001556, 17239974]; S100A8 [PMID 15001556, 17050004]; S100A9 [PMID 15001556, 17050004]; SOD1 [PMID 15001556]; SUGT1 [PMID 15001556, 23184943]; TJP1 [PMID 11054866, 15001556]; TNFAIP6 [PMID 15001556, 16768462]; TNNC1 [PMID 15001556, 18212018]; UMOD [PMID 15001556, 35263610]; WNT5A [PMID 15001556, 24658506].
PKD1 controls production of Ca ++ [PMID 15001556].
PKD1 has its expression controlled by INS [PMID 28628672].
PKD1 has its state changed by AQP7 [PMID 11972053, 32406909]; AQP9 [PMID 11972053, 19341753, 32406909]; AS3MT [PMID 28537708, 32406909]; CTSL [PMID 23968587, 32406909]; CXCL8 [PMID 25435355, 28238931]; GSTO1 [PMID 16930657, 32406909]; HSPA1A [PMID 25435355, 31730894]; PNP [PMID 12928150, 19248796, 32406909]; SLCO1B1 [PMID 16479312, 32406909].
PKD1 is affected by 17beta-estradiol [PMID 22574217]; 3-isobutyl-1-methyl-7H-xanthine [PMID 28628672]; 4,4'-sulfonyldiphenol [PMID 28628672]; Arsenic [PMID 25304211]; Benzo[k]fluoranthene [PMID 21635667]; FR900359 [PMID 37730182]; N-methyl-4-phenylpyridinium [PMID 24810058]; Selenium [PMID 19244175]; Vitamin E [PMID 19244175]; aristolochic acid A [PMID 33212167]; arsenite(3-) [PMID 32406909]; benzo[a]pyrene [PMID 25435355, 27901495]; bisphenol F [PMID 28628672]; cadmium atom [PMID 35301059, 37325564]; copper(II) sulfate [PMID 19549813]; dexamethasone [PMID 28628672]; dicrotophos [PMID 28302478]; disodium selenite [PMID 18175754]; gold molecular entity [PMID 34973136]; indometacin [PMID 28628672]; oxaliplatin [PMID 17762391]; ozone [PMID 35430440]; paracetamol [PMID 26690555, 29067470, 33387578]; perfluorononanoic acid [PMID 32588087]; perfluorooctanoic acid [PMID 36326898].
PKD1 is affected by sulindac [PMID 11906190]; troglitazone [PMID 19140230]; urethane [PMID 28818685]; xylitol [PMID 32275922].
PKD1 is in a complex with G3BP1.